MNXR149381: R05854

Reaction: 15alpha-stemmadenine = catharanthine + H2O
Mass and charge balanced.
Compounds:
- 15alpha-stemmadenine (MNXM4829; chebi:142674), C21H27N2O3, charge 1, SMILES C/C=C1/C[NH+]2CCC3=C(NC4=C3C=CC=C4)[C@@](CO)(C(=O)OC)[C@H]1CC2
- catharanthine (MNXM738262; chebi:142675), C21H25N2O2, charge 1, SMILES CCC1=C[C@@H]2C[NH+]3CCC4=C(NC5=CC=CC=C54)[C@@](C(=O)OC)(C2)[C@@H]13
- H2O (WATER; mnx:WATER), H2O, charge 0, SMILES [H]O[H]

The same reaction in each source database:
- ModelSEED rxn04085: Stemmadenine = H2O + Catharanthine
- ModelSEED rxn06986 (R05854): Stemmadenine = H2O + Catharanthine
